RU 28318
Rattus norvegicus, Comparative Toxicogenomics Database, MeSH C041006

Effects on cell and tissue processes:
- RU 28318 inhibits the reaction [Dexamethasone results in increased cell death], in Cerebellum, Neurons, Cells, Cultured (PMID 16403471)
